SynGO synapse annotation of Slc6a3
Organism: Mus musculus
Type: Gene Ontology causal activity model
Rationale: The plasma membrane dopamine transporter (DAT) transports dopamine into neurons. Striatal synaptosomes from DAT-KO mice show no uptake of radiolabelled dopamine (Fig. 1d). Fast-scan cyclic voltammetry (carbon-fibre amperometry) after electrical stimulation in striatal DAT-KO slices reveals a 100times longer time for dopamine clearance in comparison to wildtype slices (Fig. 5). These findings indicate a defect in dopamine re-uptake in DAT-KO mice.. Experimental description: We have produced, by means of in vivo homologous recombination, a strain of mice in which the gene encoding the DAT has been disrupted.
Gene products: Slc6a3

Annotated activities:
1. activity of Slc6a3 [electrophysiology assay, knockout, transport assay: PMID 8628395]
   part of: neurotransmitter uptake (occurs in striatum) [PMID 8628395]